Organism: Mus musculus
Source: miRTarBase
Content: experimentally tested microRNA to target interactions; genes are those of the organism named

Weak evidence from HITS-CLIP, PMID 21258322 (4):
- Isoc1 (isochorismatase domain containing 1)
- Neu3 (neuraminidase 3)
- Padi2 (peptidyl arginine deiminase, type II)
- Zfp365 (zinc finger protein 365)

Weak evidence from HITS-CLIP, PMID 23142080 (2):
Mphosph9, Rasa2

Weak evidence from HITS-CLIP, PMID 23597149 (1):
- Arpc4 (actin related protein 2/3 complex, subunit 4)

Weak evidence from HITS-CLIP, PMID 25083871 (4):
- Itga9 (integrin alpha 9)
- Mtor (mechanistic target of rapamycin kinase)
- Rhbdd1 (rhomboid domain containing 1)
- Vsnl1 (visinin-like 1)

microRNA: mmu-miR-666-3p
